Pathway: protoporphyrin-IX biosynthesis
Organism: Escherichia coli O157:H7 (strain EC4115 / EHEC)

Class: Porphyrin-containing compound metabolism

Sub-pathway: 5-aminolevulinate from L-glutamyl-tRNA(Glu)
Step 1 of 2: Glutamyl-tRNA reductase, gene hemA (ECH74115_1691), UniProt B5YXM8, EC 1.2.1.70
  (S)-4-amino-5-oxopentanoate + tRNA(Glu) + NADP(+) = L-glutamyl-tRNA(Glu) + NADPH + H(+) [RHEA:12344]
  Function: Catalyzes the NADPH-dependent reduction of glutamyl-tRNA(Glu) to glutamate 1-semialdehyde (GSA).
  Evidence for the pathway: by sequence model
Step 2 of 2: Glutamate-1-semialdehyde 2,1-aminomutase, gene hemL (ECH74115_0164), UniProt B5Z0D4, EC 5.4.3.8
  (S)-4-amino-5-oxopentanoate = 5-aminolevulinate [RHEA:14265]
  Cofactors: pyridoxal 5'-phosphate
  Location: Cytoplasm
  Evidence for the pathway: by sequence model

Sub-pathway: coproporphyrinogen-III from 5-aminolevulinate
Step 4 of 4: Uroporphyrinogen decarboxylase, gene hemE (ECH74115_5466), UniProt B5Z093, EC 4.1.1.37
  uroporphyrinogen III + 4 H(+) = coproporphyrinogen III + 4 CO2 [RHEA:19865]
  Location: Cytoplasm
  Evidence for the pathway: by sequence model

Sub-pathway: protoporphyrinogen-IX from coproporphyrinogen-III (O2 route)
Step 1 of 1: Oxygen-dependent coproporphyrinogen-III oxidase, gene hemF (ECH74115_3666), UniProt B5YZY1, EC 1.3.3.3
  coproporphyrinogen III + O2 + 2 H(+) = protoporphyrinogen IX + 2 CO2 + 2 H2O [RHEA:18257]
  Cofactors: Mn(2+)
  Location: Cytoplasm
  Evidence for the pathway: by sequence model
